Reactions of EC class 2.7.3 outside named pathways (BKMS-react)

- agmatine kinase (EC 2.7.3.10): ATP + agmatine = ADP + N4-phosphoagmatine
   note: natural substrates
   ids: MetaCyc AGMATINE-KINASE-RXN; BRENDA BR47832
- taurocyamine kinase (EC 2.7.3.4); hypotaurocyamine kinase (EC 2.7.3.6): ATP + hypotaurocyamine = ADP + Nomega-phosphohypotaurocyamine
   note: natural substrates
   ids: KEGG R03939; MetaCyc HYPOTAUROCYAMINE-KINASE-RXN; BRENDA BR47837
- opheline kinase (EC 2.7.3.7): ATP + guanidinoethyl methyl phosphate = ADP + N'-phosphoguanidinoethyl methylphosphate
   note: natural substrates
   ids: KEGG R04388; MetaCyc OPHELINE-KINASE-RXN; BRENDA BR47838
- ammonia kinase (EC 2.7.3.8): ATP + NH3 = ADP + phosphoramide
   note: natural substrates
   ids: KEGG R00141; MetaCyc AMMONIA-KINASE-RXN; BRENDA BR47839
- glutamine kinase (EC 2.7.3.13): ATP + L-glutamine + H2O = AMP + phosphate + N5-phospho-L-glutamine
   note: natural substrates
   ids: MetaCyc RXN-18998; SABIO-RK 14746; BRENDA BR52259
- taurocyamine kinase (EC 2.7.3.4); lombricine kinase (EC 2.7.3.5): ATP + D-lombricine = ADP + N-phospho-D-lombricine
   note: natural substrates
   ids: KEGG R03691; MetaCyc LOMBRICINE-KINASE-RXN; BRENDA BS398765
- arginine kinase (EC 2.7.3.3); lombricine kinase (EC 2.7.3.5); hypotaurocyamine kinase (EC 2.7.3.6); opheline kinase (EC 2.7.3.7): ATP + lombricine = ADP + N-phospholombricine
   note: natural substrates
   ids: KEGG R06976; BRENDA BR47836,BS358151
- phosphoenolpyruvate-protein phosphotransferase (EC 2.7.3.9): phosphoenolpyruvate + protein histidine = pyruvate + protein Npi-phospho-L-histidine
   note: enzyme I of the phosphotransferase system (see map02060); natural substrates
   ids: KEGG R02628; SABIO-RK 102; BRENDA BR47840
- agmatine kinase (EC 2.7.3.10): ATP + Agmatine <=> ADP + Phosphoagmatine
   note: natural substrates
   ids: KEGG R01417
- phosphoenolpyruvate-protein phosphotransferase (EC 2.7.3.9): phosphoenolpyruvate + [HPr]-L-histidine = pyruvate + [HPr protein]-Npi-phospho-L-histidine
   note: natural substrates, protein
   ids: MetaCyc 2.7.3.9-RXN
- phosphoenolpyruvate-protein phosphotransferase (EC 2.7.3.9): phosphoenolpyruvate + histidine-containing protein = pyruvate + phosphorylated histidine-containing protein
   note: natural substrates
   ids: BRENDA BS358179
- phosphoenolpyruvate-protein phosphotransferase (EC 2.7.3.9): phosphoenolpyruvate + HPr = pyruvate + phospho-HPr
   note: natural substrates
   ids: BRENDA BS370525